Triap1 (MGI:MGI:1916326)
Organism: Mus musculus
Type: Gene Ontology causal activity model

Other statements:
- Triap1 (located in mitochondrion) [PMID 18614015]